MNXR95934: ARB Dabc

Reaction: H(+) [side 1] + ADP [side 1] + D-arabinose [side 1] + phosphate [side 1] = ATP [side 1] + D-arabinose [side 2] + H2O [side 1]
Mass and charge balanced. Transport between compartments.
Compounds:
- H(+) (MNXM1; mnx:PROTON), H, charge 1, SMILES [H+]
- ADP (MNXM40333; chebi:456216), C10H12N5O10P2, charge -3, SMILES NC1=NC=NC2=C1N=CN2[C@@H]1O[C@H](COP(=O)([O-])OP(=O)([O-])[O-])[C@@H](O)[C@H]1O
- D-arabinose (MNXM544; chebi:46994), C5H10O5, charge 0, SMILES OC1OC[C@@H](O)[C@@H](O)[C@@H]1O
- phosphate (MNXM9; chebi:43474), HO4P, charge -2, SMILES [H]OP(=O)([O-])[O-]
- ATP (MNXM3; chebi:30616), C10H12N5O13P3, charge -4, SMILES NC1=NC=NC2=C1N=CN2[C@@H]1O[C@H](COP(=O)([O-])OP(=O)([O-])OP(=O)([O-])[O-])[C@@H](O)[C@H]1O
- H2O (WATER; mnx:WATER), H2O, charge 0, SMILES [H]O[H]

The same reaction in each source database:
- BiGG ARB_Dabc (ARB Dabc): ADP C10H12N5O10P2 [cytosol] + H+ [cytosol] + Phosphate [cytosol] + D Arabinose C5H10O5 [cytosol] = ATP C10H12N5O13P3 [cytosol] + H2O H2O [cytosol] + D Arabinose C5H10O5 [extracellular]
- BiGG DARBabcpp (D-arabinose transport via ABC system (periplasm)): ADP C10H12N5O10P2 [cytosol] + H+ [cytosol] + Phosphate [cytosol] + D Arabinose C5H10O5 [cytosol] = ATP C10H12N5O13P3 [cytosol] + H2O H2O [cytosol] + D Arabinose C5H10O5 [periplasm]
- ModelSEED rxn10822 (L-arabinose transport via ABC system; ARB_Dabc): H2O [inside] + ATP [inside] + D-Arabinose [outside] = ADP [inside] + Phosphate [inside] + H+ [inside] + D-Arabinose [inside]
